Enzyme: Transferred to
EC 3.1.23.1
